pathway: Biosynthesis of unsaturated fatty acids

ModelSEED model template for human. Each reaction is followed by the functional roles that bring it into a model.

H+ + Malonyl-CoA + Palmitoyl-CoA <=> CoA + CO2 + 3-Oxostearoyl-CoA (rxn07572; conditional)
NADPH + H+ + 3-Oxostearoyl-CoA <=> NADP + 3-Hydroxystearoyl-CoA (rxn07573; gapfilling)
3-Hydroxystearoyl-CoA <=> H2O + (2E)-Octadecenoyl-CoA (rxn07574; conditional)
NADPH + H+ + (2E)-Octadecenoyl-CoA <=> NADP + strcoa (rxn07575; conditional)
H2O + strcoa <=> CoA + H+ + ocdca (rxn08444; conditional)
(6Z,9Z,12Z,15Z,18Z,21Z)-3-Hydroxytetracosahexa-6,9,12,15,18,21- enoyl-CoA <=> H2O + (2E,6Z,9Z,12Z,15Z,18Z,21Z)-Tetracosahepta-2,6,9,12,15,18,21-enoyl- CoA (rxn07725; conditional)
FAD + (6Z,9Z,12Z,15Z,18Z,21Z)-Tetracosahexaenoyl-CoA <=> FADH2 + (2E,6Z,9Z,12Z,15Z,18Z,21Z)-Tetracosahepta-2,6,9,12,15,18,21-enoyl- CoA (rxn07724; conditional)
NAD + (6Z,9Z,12Z,15Z,18Z,21Z)-3-Hydroxytetracosahexa-6,9,12,15,18,21- enoyl-CoA <=> NADH + H+ + (6Z,9Z,12Z,15Z,18Z,21Z)-3-Oxotetracosahexa-6,9,12,15,18,21-enoyl-CoA (rxn07726; conditional)
  requires: long-chain-3-hydroxyacyl-CoA dehydrogenase (EC 1.1.1.211)
Acetyl-CoA + (4Z,7Z,10Z,13Z,16Z,19Z)-Docosahexaenoyl-CoA <=> CoA + (6Z,9Z,12Z,15Z,18Z,21Z)-3-Oxotetracosahexa-6,9,12,15,18,21-enoyl-CoA (rxn07727; conditional)
(6Z,9Z,12Z,15Z,18Z)-3-Hydroxytetracosapenta-6,9,12,15,18-enoyl-CoA <=> H2O + (2E,6Z,9Z,12Z,15Z,18Z)-Tetracosahexa-2,6,9,12,15,18-enoyl-CoA (rxn07741; conditional)
FAD + (6Z,9Z,12Z,15Z,18Z)-Tetracosapentaenoyl-CoA <=> FADH2 + (2E,6Z,9Z,12Z,15Z,18Z)-Tetracosahexa-2,6,9,12,15,18-enoyl-CoA (rxn07740; conditional)
NAD + (6Z,9Z,12Z,15Z,18Z)-3-Hydroxytetracosapenta-6,9,12,15,18-enoyl-CoA <=> NADH + H+ + (6Z,9Z,12Z,15Z,18Z)-3-Oxotetracosapenta-6,9,12,15,18-enoyl-CoA (rxn07742; conditional)
  requires: long-chain-3-hydroxyacyl-CoA dehydrogenase (EC 1.1.1.211)
Acetyl-CoA + (4Z,7Z,10Z,13Z,16Z)-Docosapentaenoyl-CoA <=> CoA + (6Z,9Z,12Z,15Z,18Z)-3-Oxotetracosapenta-6,9,12,15,18-enoyl-CoA (rxn07743; conditional)
H2O + Icosanoyl-CoA <=> CoA + H+ + Arachidic acid (rxn11710; conditional)
H2O + Oleoyl-CoA <=> CoA + H+ + Oleate (rxn11711; conditional)
H2O + Linoleoyl-CoA <=> CoA + H+ + Linoleate (rxn11712; conditional)
H2O + alpha-Linolenoyl-CoA <=> CoA + H+ + Linolenate (rxn11713; conditional)
H2O + (5Z,8Z,11Z,14Z,17Z)-Icosapentaenoyl-CoA <=> CoA + H+ + Eicosapentaenoic acid (rxn11714; conditional)
H2O + (4Z,7Z,10Z,13Z,16Z,19Z)-Docosahexaenoyl-CoA <=> CoA + H+ + Docosahexaenoic acid (rxn11715; conditional)
H2O + 8,11,14-Icosatrienoyl-CoA <=> CoA + H+ + 8,11,14-Icosatrienoate (rxn11717; conditional)
H2O + Arachidonyl-CoA <=> CoA + H+ + Arachidonate (rxn11718; conditional)
H2O + Behenoyl-CoA <=> CoA + H+ + Docosanoate (rxn11719; conditional)
H2O + Lignoceroyl-CoA <=> CoA + H+ + tetracosanoate (rxn11720; conditional)
H2O + Icosenoyl-CoA <=> CoA + H+ + Icosenoic acid (rxn11721; conditional)
H2O + Docosenoyl-CoA <=> CoA + H+ + Erucic acid (rxn11722; conditional)
H2O + Nervonoyl-CoA <=> CoA + H+ + Nervonic acid (rxn11723; conditional)
H2O + (7Z,10Z,13Z,16Z,19Z)-Docosapentaenoyl-CoA <=> CoA + H+ + Docosapentaenoic acid (rxn11724; conditional)
H2O + (11Z,14Z)-Icosadienoyl-CoA <=> CoA + H+ + Icosadienoic acid (rxn11725; conditional)
H2O + (7Z,10Z,13Z,16Z)-Docosatetraenoyl-CoA <=> CoA + H+ + Adrenic acid (rxn11726; conditional)
H2O + (11Z,14Z,17Z)-Icosatrienoyl-CoA <=> CoA + H+ + ETA (rxn11727; conditional)
H2O + (13Z,16Z)-Docosadi-13,16-enoyl-CoA <=> CoA + H+ + 13,16-Docosadienoic acid (rxn11801; conditional)